A KEGG ortholog group

Pathways:
  Epithelial cell signaling in Helicobacter pylori infection (map05120)

Modules:
  Helicobacter pylori pathogenicity signature, cagA pathogenicity island (M00564)

Functional classification:
  KEGG Orthology (KO) > Brite Hierarchies > Protein families: signaling and cellular processes > Secretion system
  Secretion system > Type IV secretion system > Cag pathogenicity island (PAI) protein

Name of this ortholog: cag pathogenicity island protein 10
KEGG ortholog K12095
Symbol: cag10

Cross-references:
  COG: COG3736
  TC: 3.A.7.12.1

References:
  Kutter S et al. Protein subassemblies of the Helicobacter pylori Cag type IV secretion system revealed by localization and interaction studies. J Bacteriol 190:2161-71 (2008) doi:10.1128/JB.01341-07
  Fischer W et al. Systematic mutagenesis of the Helicobacter pylori cag pathogenicity island: essential genes for CagA translocation in host cells and induction of interleukin-8. Mol Microbiol 42:1337-48 (2001) doi:10.1046/j.1365-2958.2001.02714.x
